EC 6.2.1.26: o-succinylbenzoate--CoA ligase

Other names: OSB-CoA synthetase; o-succinylbenzoyl-CoA synthetase
Class: Ligases (EC 6.-.-.-) > Forming carbon-sulfur bonds (EC 6.2.-.-) > Acid--thiol ligases (EC 6.2.1.-)
Reaction catalysed:
- 2-succinylbenzoate + ATP + CoA = 2-succinylbenzoyl-CoA + AMP + diphosphate
Rhea reactions: 2-succinylbenzoate + ATP + CoA = 2-succinylbenzoyl-CoA + AMP + diphosphate (RHEA:17009)
Pathways recorded on its proteins:
- Quinol/quinone metabolism; 1,4-dihydroxy-2-naphthoate biosynthesis; 1,4-dihydroxy-2-naphthoate from chorismate (47)
- Quinol/quinone metabolism; menaquinone biosynthesis (47)

Swiss-Prot proteins (48 in 48 organisms):
- Arabidopsis thaliana (Mouse-ear cress): AAE14 (Q8VYJ1)
- Bacillus anthracis: menE (Q81K97)
- Bacillus anthracis (strain A0248): menE (C3PCK3)
- Bacillus anthracis (strain CDC 684 / NRRL 3495): menE (C3LB87)
- Bacillus cereus (strain AH187): menE (B7HTW3)
- Bacillus cereus (strain AH820): menE (B7JDD6)
- Bacillus cereus (strain ATCC 10987 / NRS 248): menE (Q72YK9)
- Bacillus cereus (strain ATCC 14579 / DSM 31 / CCUG 7414 / JCM 2152 / NBRC 15305 / NCIMB 9373 / NCTC 2599 / NRRL B-3711): menE (Q816I1)
- Bacillus cereus (strain Q1): menE (B9J2F2)
- Bacillus cereus (strain ZK / E33L): menE (Q632I5)
- Bacillus cytotoxicus (strain DSM 22905 / CIP 110041 / 391-98 / NVH 391-98): menE (A7GU88)
- Bacillus licheniformis (strain ATCC 14580 / DSM 13 / JCM 2505 / CCUG 7422 / NBRC 12200 / NCIMB 9375 / NCTC 10341 / NRRL NRS-1264 / Gibson 46): menE (Q65FT5)
- Bacillus mycoides (strain KBAB4) (Bacillus weihenstephanensis): menE (A9VM74)
- Bacillus pumilus (strain SAFR-032): menE (A8FGK6)
- Bacillus subtilis (strain 168): menE (P23971)
- Bacillus thuringiensis (strain Al Hakam): menE (A0RK73)
- Bacillus thuringiensis subsp. konkukian (strain 97-27): menE (Q6HC29)
- Bacillus velezensis (strain DSM 23117 / BGSC 10A6 / LMG 26770 / FZB42) (Bacillus amyloliquefaciens subsp. plantarum): menE (A7Z809)
- Enterococcus faecalis (strain ATCC 700802 / V583): menE (Q838K1)
- Escherichia coli (strain K12): menE (P37353)
- Geobacillus kaustophilus (strain HTA426): menE (Q5KVX9)
- Geobacillus sp. (strain WCH70): menE (C5D6U5)
- Haemophilus influenzae (strain ATCC 51907 / DSM 11121 / KW20 / Rd): menE (P44565)
- Lactococcus lactis subsp. lactis (strain IL1403) (Streptococcus lactis): menE (Q9CHK3)
- Listeria innocua serovar 6a (strain ATCC BAA-680 / CLIP 11262): menE (Q92AY8)
- Listeria monocytogenes serotype 4b (strain F2365): menE (Q71YZ5)
- Listeria monocytogenes serovar 1/2a (strain ATCC BAA-679 / EGD-e): menE (P58730)
- Mycobacterium tuberculosis (strain ATCC 25618 / H37Rv): menE (P9WQ39)
- Mycobacterium tuberculosis (strain CDC 1551 / Oshkosh): menE (P9WQ38)
- Oceanobacillus iheyensis (strain DSM 14371 / CIP 107618 / JCM 11309 / KCTC 3954 / HTE831): menE (Q8ENZ7)
- Salmonella typhimurium (strain LT2 / SGSC1412 / ATCC 700720): menE (P37418)
- Staphylococcus aureus: menE (Q53634)
- Staphylococcus aureus (strain COL): menE (Q5HEY2)
- Staphylococcus aureus (strain JH1): menE (A6U2Q7)
- Staphylococcus aureus (strain JH9): menE (A5ITW2)
- Staphylococcus aureus (strain MRSA252): menE (Q6GFR0)
- Staphylococcus aureus (strain MSSA476): menE (Q6G8D6)
- Staphylococcus aureus (strain MW2): menE (Q8NVZ4)
- Staphylococcus aureus (strain Mu3 / ATCC 700698): menE (A7X3P0)
- Staphylococcus aureus (strain Mu50 / ATCC 700699): menE (P63525)
- Staphylococcus aureus (strain N315): menE (P63526)
- Staphylococcus aureus (strain NCTC 8325 / PS 47): menE (Q2G2V3)
- Staphylococcus aureus (strain Newman): menE (A6QHX6)
- Staphylococcus aureus (strain USA300 / TCH1516): menE (A8Z4L9)
- Staphylococcus aureus (strain USA300): menE (Q2FFU9)
- Staphylococcus aureus (strain bovine RF122 / ET3-1): menE (Q2YTP0)
- Staphylococcus epidermidis (strain ATCC 12228 / FDA PCI 1200): menE (Q8CS21)
- Staphylococcus epidermidis (strain ATCC 35984 / DSM 28319 / BCRC 17069 / CCUG 31568 / BM 3577 / RP62A): menE (Q5HNB2)
